MNXR199527: reaction in the MetaNetX namespace

Reaction: aldehydo-D-glucose (MNXM1364062) + L-lysine (MNXM1364268) = N1-(1-deoxy-D-fructos-1-yl)-L-lysine (MNXM1559588) + H(+) (MNXM1) + H2O (WATER)
Mass and charge balanced.
Compounds:
- aldehydo-D-glucose (MNXM1364062; chebi:42758), C6H12O6, charge 0, SMILES O=C[C@H](O)[C@@H](O)[C@H](O)[C@H](O)CO
- L-lysine (MNXM1364268; chebi:32551), C6H15N2O2, charge 1, SMILES [NH3+]CCCC[C@H]([NH3+])C(=O)[O-]
- N1-(1-deoxy-D-fructos-1-yl)-L-lysine (MNXM1559588; metacycM:CPD-25240), C12H24N2O7, charge 0, SMILES [NH3+]CCCC[C@H](NCC(=O)[C@@H](O)[C@H](O)[C@H](O)CO)C(=O)[O-]
- H(+) (MNXM1; mnx:PROTON), H, charge 1, SMILES [H+]
- H2O (WATER; mnx:WATER), H2O, charge 0, SMILES [H]O[H]

The same reaction in each source database:
- MetaCyc RXN-22777: aldehydo-D-glucose + L-lysine => N1-(1-deoxy-D-fructos-1-yl)-L-lysine + H2O + H+
